Cidec (MGI:MGI:95585)
GO-CAM causal activity model. Organism: Mus musculus.

Annotated activities:
- Cidec acts causally upstream of or within apoptotic process [sequence orthology: PMID 12429024]
Other statements:
- Cidec (located in cytosol) [sequence orthology: PMID 12429024]